Candidate Homo sapiens genes, from OCR of the figure and alias matching: CCR1, TES, AGO4, AGO2, LIG1

Caption: Cold reduces DNA methylation via upregulation of genes within the ROS1-pathway. Model depicting the observed transcriptional effect of cold treatment on expression of sugar beet homologs of DNA methylation- or demethylation-related genes a) mediating synthesis of s-adenosylmethionine or acting within b) the RdDM, c) methylation maintenance, or d) DNA demethylation pathways. The schematic illustration depicts differentially expressed sugar beet homologs of Arabidopsis genes, known to participate in the corresponding pathways as colored objects (blue to orange). (Homologs of) Additional genes contributing to each pathway, which were not differentially expressed in sugar beets in response to cold or for which no sugar beet homolog was identified, are shown as black-and-white structures to provide an overall representation of the entity of known players mediating the depicted mechanisms. Labels (corresponding to the gene name of each Arabidopsis homolog) and corresponding sugar beet accessions are provided for all DEGs in Additional File . For detailed functional description of the depicted genes and pathways, see main text
Paper: Multi-omics data integration reveals link between epigenetic modifications and gene expression in sugar beet (Beta vulgaris subsp. vulgaris) in response to cold. Sindy Gutschker, et al. BMC Genomics. 2022;23:144. PMC8855596, F8
Pathway figure: Multi-omics data integration reveals link between epigenetic modifications and gene expression in sugar beet (Beta vulgaris subsp. vulgaris) in response to cold
